HPL (cpd02305) in ModelSEED biochemistry

formula C9H9O4, charge -1, mass 181.0; SMILES O=C([O-])C(O)Cc1ccc(O)cc1; InChIKey JVGVDSSUAVXRDY-UHFFFAOYSA-M

Synonyms: 2-Hydroxy-3-(4-hydroxyphenyl)propanoate; 2-hydroxy-3-(4-hydroxyphenyl)propanoate; 3-(4-Hydroxyphenyl)lactate; 3-(4-hydroxyphenyl)lactate; 3-(4-hydroxyphenyl)lactate); 3-(4-hydroxyphenyl)lactic acid; 4-Hydroxyphenyllactate; 4-hydroxyphenyllactate

KEGG C03672; MetaCyc 4-HYDROXYPHENYLLACTATE; BiGG 34hpl

Formed in:
- NADH + H+ + p-hydroxyphenylpyruvate => NAD + HPL (rxn02392, EC 1.1.1.222, 1.1.1.237)
- NADPH + H+ + p-hydroxyphenylpyruvate => NADP + HPL (rxn02394, EC 1.1.1.222, 1.1.1.237)
- HPL [inside] <=> HPL [outside] (rxn11329)
Consumed in:
- HPL <=> H2O + 4-Coumarate (rxn13400, EC 4.2.1.-)